Candidate Homo sapiens genes, from OCR of the figure and alias matching: DUOX2, TPO, TG, TSHR

Caption: A, haematoxylin and eosin stained section of neonatal pig thyroid tissue showing follicles consisting of epithelial cells and colloid-filled lumina. Scale bar = 50 μm. B, schematic depiction of thyroid follicle showing polarized orientation of epithelial cells (A, apical; BL, basolateral). Arrows indicate directional movements of thyroglobulin (Tg) and I−, uptake of iodinated Tg (Tg*) pro-hormone and release of T3 and T4. Circulating I− levels in blood range between 10 and 100 μm (; ). Due to rapid intrafollicular Tg* formation, the colloid can be regarded as essentially devoid of free I−. C, basic steps involved in thyroid hormone formation are shown. Left, TSH binds its receptor and promotes thyroid hormone production. Circulating I− is taken up at the basolateral membrane via the sodium-iodide symporter, NIS (). Intracellular I− accumulates and moves across the apical membrane by a process believed at least partially to be mediated by Pendrin, thereby providing this essential element for hormone synthesis. Middle, Tg is produced by the thyroid epithelial cells, processed along the synthetic pathway and released into the follicular lumen. Top, H2O2, required for the coupling of I− and Tg, is generated by DUOX2 at the apical membrane. Reaction of these components is catalysed by TPO; I− is coupled to many tyrosine residues within Tg, of which only a select number are hormonogenic. Tyrosine residues can be either mono- or di-iodinated. TPO also facilitates coupling of these residues to form precursor to T3 (mono- + di-iodinated) and T4 (2 × di-iodinated). Right, outline of endocytosis and processing of the pro-hormone. Some Tg* is proteolysed at the apical surface by externalized cathepsins prior to uptake (). Internalized Tg* is proteolysed by cathepsins within lysosomes (; ). T3 and T4 exit basolaterally in a process at least partially mediated by MCT8, a monocarboxylic acid transporter of the SLC16 family (). Un-utilized iodotyrosines are further degraded by iodotyrosine dehalogenases and recycled.
Paper: Thyroid iodide efflux: a team effort?. Peying Fong. J Physiol. 2011 Dec 15;589(Pt 24):5929-5939. PMC3286676, Figure 1
Pathway figure: Thyroid iodide efflux: a team effort?
